One subsystem of Published model iMO1056, a genome-scale metabolic model of Pseudomonas aeruginosa PAO1: 1 reaction.
The model file names no subsystems; reactions are grouped by the subsystem or pathway that their identifiers have in BiGG, VMH, KEGG or MetaCyc, so a group may be only a fragment of its pathway.

1. Peptidoglycan subunit synthesis
   Undecaprenyl-diphospho-N-acetylmuramoyl-(N-acetylglucosamine)-L-alanyl-D-glutamyl-meso-2,6-diaminopimeloyl-D-alanyl-D-alanine -> H+ + Peptidoglycan subunit of Escherichia coli + Undecaprenyl diphosphate  (cytosol)

Subsystem: Peptidoglycan Metabolism